Class: catalytic receptor

Ligands:
1. Endogenous: IL-6 [IL6] (agonist; pKd 9.4; human; Murine NIH/3T3 fibroblasts with human IL6R  exhibited a single class of binding sites for 125I-labeled recombinant human interleukin-6 (125I-rhIL-6) (Kd = 440 pM, 20,000 receptors per cell).; PMID 1995637)
2. Approved drug: satralizumab (antibody, binding, selective; pKd 8.9; human)
3. Approved drug: tocilizumab (antibody, binding, selective; pKd 8.6; human)
4. vobarilizumab (antibody, binding, selective; pKd 12.7; human; PMID 25994180)

Target: Interleukin-6 receptor
Family: IL-6 receptor family
Subunits: Interleukin-6 receptor, α subunit|Interleukin-6 receptor, β subunit